Complex: ubiquitin conjugating enzyme complex
Organism: Saccharomyces cerevisiae S288C
Source: CYC2008 curated catalogue

Subunits:
MMS2
UBC13

Method: Reconstituted Complex,Co-purification
References: PMID 10089880